Caption: A speculative model depicting the regulatory events in the expression of rsmA in E. carotovora subsp. carotovora. The basal level of rsmA expression (upper pathway) is controlled by several factors, including RpoS and RsmC. Increased pool of free ExpR but not ExpR-AHL complex (lower pathway) causes overproduction of RsmA, which in turn suppresses exoprotein and antibiotic production and pathogenicity by controlling mRNA stability.
Paper: ExpR, a LuxR Homolog of Erwinia carotovora subsp. carotovora, Activates Transcription of rsmA, Which Specifies a Global Regulatory RNA-Binding Protein. Yaya Cui, et al. J Bacteriol. 2005 Jul;187(14):4792-4803. PMC1169500, F7
Pathway figure: A speculative model depicting the regulatory events in the expression of rsmA in E
